Automatic matches of the figure's words to Homo sapiens gene names (unchecked): MT-CO2, TLR4, MYD88, IRAK1
Automatic matches of the figure's words to Mus musculus gene names (unchecked): mt-Co2, Tlr4, Myd88, Irak1

Caption: The involvement of inflammatory cells in bAVM growth. Macrophages release VEGF, which regulates the development of ECs and vessel sprouting. By generating matrix proteases, macrophages degrade ECM to create a guiding pathway for proliferation and migration of ECs and facilitating vascular branching. Macrophages also have crucial role in recruitment of pericytes around new blood vessels by expressing high levels of PDGFB. Macrophages through triggering autocrine feedback loop of COX2, PGE2, EP2-NF-kB-COX2 results in bAVM prograssion. Likewise, macrophages express TLR4, which binds to myeloid differentiation primary response gene 88 (MyD88) and leads to the generation of complex with IRAKs and activation of inhibitor kappa B kinase β (IKKβ). This process leads to translocation of NF-κB into the macrophage nucleus and overexpressing genes involved in inflammation. ECs: endothelial cells, COX2: cyclo-oxygenase 2, PGE2: Prostaglandin E2- EP2: prostaglandin E receptor subtype 2, MyD88: myeloid differentiation primary response gene 88, PDGFB: Platelet-derived growth factor B, TLR4: toll-like receptor 4, IRAKs: IL-1R-associated kinases, IKKβ: inhibitor kappa B kinase β.
Paper: Cellular loci involved in the development of brain arteriovenous malformations. Zahra Shabani, et al. Front Hum Neurosci. 2022;16:968369. PMC9532630, F4
Pathway figure: Cellular loci involved in the development of brain arteriovenous malformations
